vinyl fluoride
Mus musculus, Comparative Toxicogenomics Database, MeSH C016829

Interactions in context:
- CYP2E1 protein affects the oxidation of vinyl fluoride (PMID 9073601)
- [Fomepizole results in decreased activity of CYP2E1 protein] which results in decreased uptake of vinyl fluoride (PMID 9073601)
